(3,5-dichloro-2,4,6-trihydroxyphenyl)hexan-1-one (cpd41658) in ModelSEED biochemistry

formula C12H13Cl2O4, charge -1; SMILES CCCCCC(=O)c1c(O)c(Cl)c([O-])c(Cl)c1O; InChIKey WLWLDMLTAFSEDI-UHFFFAOYSA-M

Synonyms: 2,6-dichloro-4-hexanoyl-3,5-dihydroxyphenolate; 3,5-dichloro-THPH(1-); Cl2-THPH(1-); dichloro-THPH(1-)

ChEBI 90398

Formed in:
- O2 + Cl- + FADH2 + (3-chloro-2,4,6-trihydroxyphenyl)hexan-1-one => 2 H2O + FAD + (3,5-dichloro-2,4,6-trihydroxyphenyl)hexan-1-one (rxn55667)
Consumed in:
- S-Adenosyl-L-methionine + (3,5-dichloro-2,4,6-trihydroxyphenyl)hexan-1-one <=> S-Adenosyl-homocysteine + 1-(3,5-dichloro-2,6-dihydroxy-4-methoxyphenyl)hexan-1-one (rxn52615)